ClpV3 probable ClpA/B-type protease (clpV3, PA2371)

Organism: Pseudomonas aeruginosa PAO1
Location: Cytoplasmic
General function: protein metabolic process
Specific function: ATP binding